Causal activity model. Organism: Homo sapiens.

1. ion channel inhibitor activity, enabled by TMC7 [sequence similarity: GO_REF:0000024]
   occurs in: neuronal cell body [GO_REF:0000024]
   part of: sensory perception of mechanical stimulus [GO_REF:0000024]
   directly negatively regulates (-) step 2 (PIEZO2 mechanosensitive monoatomic cation channel activity) [imported information: PMID 38568807]
2. mechanosensitive monoatomic cation channel activity, enabled by PIEZO2 [sequence similarity: GO_REF:0000024]
   monoatomic cation (located in extracellular region) => monoatomic cation (located in cytoplasmic side of plasma membrane) [GO_REF:0000024]
   occurs in: neuronal cell body membrane [GO_REF:0000024]
   part of: response to mechanical stimulus [GO_REF:0000024]

Gene products: PIEZO2, TMC7

Model: Negative regulation of PIEZO2 channel activity by TMC7 (Human)